# CK2

Organism: Canis lupus familiaris
Source: iPTMnet
Note: the organism is that of the substrates

Substrates (phosphorylation sites) (1):
- CASQ2 (calsequestrin 2): S397 (UniProt); S401 (UniProt); S405 (UniProt); PMID 1985907
